Pathway: tricarboxylic acid cycle
Organism: Rickettsia rickettsii (strain Iowa)

Class: Carbohydrate metabolism

Sub-pathway: succinate from succinyl-CoA (ligase route)
Step 1 of 1: Succinate--CoA ligase [ADP-forming] subunit beta, gene sucC (RrIowa_0713), UniProt B0BXJ5, EC 6.2.1.5
  succinyl-CoA + ADP + phosphate => succinate + ATP + CoA [RHEA:17661]
  succinyl-CoA + GDP + phosphate => GTP + succinate + CoA [RHEA:22120]
  Cofactors: Mg(2+)
  Function: Succinyl-CoA synthetase functions in the citric acid cycle (TCA), coupling the hydrolysis of succinyl-CoA to the synthesis of either ATP or GTP and thus represents the only step of substrate-level phosphorylation in the TCA. The beta subunit provides nucleotide specificity of the enzyme and binds the substrate succinate, while the binding sites for coenzyme A and phosphate are found in the alpha subunit.
  Evidence for the pathway: by sequence model
